Relations of Homo sapiens MNT in Comparative Toxicogenomics Database, through Pathway Commons

MNT is affected by 2-methylcholine [PMID 21179406]; Arsenic Trioxide [PMID 20458559]; Delta(9)-tetrahydrocannabinol [PMID 29691375]; Lactic Acid [PMID 30851411]; Vitamin E [PMID 19244175]; Zinc deficiency [PMID 18593933]; aflatoxin B1 [PMID 30157460]; all-trans-retinoic acid [PMID 16054129]; arsenite(3-) [PMID 23974009]; atrazine [PMID 22378314]; benzo[a]pyrene diol epoxide I [PMID 19150397]; bisphenol A [PMID 31601247]; butanal [PMID 26079696]; cadmium atom [PMID 35301059, 37325564]; celastrol [PMID 17010675]; cisplatin [PMID 27392435, 27594783]; copper(II) sulfate [PMID 19549813]; crocidolite asbestos [PMID 29523930]; cyclosporin A [PMID 20106945, 25562108]; dicrotophos [PMID 28302478]; doxorubicin [PMID 29803840]; gedunin [PMID 17010675]; genistein [PMID 15256057]; geraniol [PMID 27683099]; hydrogen peroxide [PMID 20044591].
MNT is affected by ivermectin [PMID 32959892]; menadione [PMID 20044591]; methotrexate [PMID 24449571]; ozone [PMID 35430440]; sodium arsenite [PMID 17879257]; sunitinib [PMID 31533062]; valproic acid [PMID 17292431, 25979313, 28001369].